Organism: Drosophila melanogaster

Components:
- Pex12 (Peroxisome assembly protein 12, UniProt Q9VPT5)
- Pex2 (UniProt Q9VSH8)
- Pex10 (UniProt Q9W0D7)

EC: 2.3.2.27, 2.3.2.36
Evidence: biological system reconstruction evidence based on inference from background scientific knowledge used in manual assertion (ECO:0005547)
References: PMID 22758915

Complex: PEX2-PEX10-PEX12 ubiquitin ligase complex
Complex Portal accession: CPX-10332

E3 ubiquitin-ligase complex which forms a retrotranslocation channel required for the export of the PEX5 peroxisomal import -receptor from peroxisomes to the cytosol, promoting PEX5 ( O46085) recycling. When receptor recycling is compromised, the receptor is polyubiquitylated by the complex, extracted from the ligase channel by another ATPase, and degraded by the proteasome.

Gene Ontology: ubiquitin-protein transferase activity (GO:0004842); ubiquitin ligase complex (GO:0000151); protein import into peroxisome matrix (GO:0016558)